PRKCD (Homo sapiens): relations recorded in PhosphoSitePlus

PRKCD changes the state of ADAM17 [PMID 12058067, 18187448, 18722532, 20188673, 21570469, 21586567 and 13 more]; CDH1 [PMID 18791180, 25523949, 27203386]; CTNNB1 [PMID 24211779, 25523949, 25639486]; HNRNPK [PMID 10329716, 19747914, 25104022]; IL6ST [PMID 12361954, 25523949, 33491125]; NCF4 [PMID 8089108, 9804763, 11145703, 11917128, 12056906, 12732142 and 9 more]; NFE2L2 [PMID 12198130, 12700136, 22302998, 22558124, 23645672, 24866057 and 16 more]; PLD2 [PMID 20733000]; SRC [PMID 2136766, 12719447, 18069897, 24719451]; TP53 [PMID 10581258, 11030628, 11101524, 11300786, 11495913, 11740489 and 115 more].
PRKCD controls phosphorylation of ADAM17 [PMID 12058067, 18187448, 18722532, 20188673, 21570469, 21586567 and 13 more]; ADD1 [PMID 8810272, 9679146, 10823823, 12743105, 15611095, 15910744 and 47 more]; BAG3 [PMID 21712546, 23108398]; BCL2 [PMID 9312139, 9563469, 9735392, 9738012, 10567572, 11077443 and 31 more]; BEST1 [PMID 19635817, 29121962]; BLVRA [PMID 17639074, 18463290, 18669648, 19413330, 20068231, 20736484 and 12 more]; C5AR1 [PMID 7642584, 10636859, 12464600, 17145764]; CARD9 [PMID 16862125, 19359218, 19864672, 20538615, 22265677]; CAT [PMID 24211614]; CDH1 [PMID 27203386]; CHAT [PMID 12486117, 15381704]; CHN2 [PMID 20335173]; CTNNB1 [PMID 25639486]; CTTN [PMID 10537323, 15302935, 15570572, 16674116, 16964243, 17287340 and 71 more]; CXCR4 [PMID 19116316, 19276368, 19651622, 20048153, 20068231, 20071362 and 15 more]; CYBA [PMID 19948736, 20166139, 21983960, 23186163, 23312004, 24719451 and 2 more]; DAB2 [PMID 10542228, 11812785, 15280374, 23186163, 24719451]; DAP3 [PMID 18227431, 23749302, 25159151]; DNM1L [PMID 17494752, 17924679, 18088087, 18187866, 18234856, 18669648 and 114 more]; EGFR [PMID 1556153, 1860884, 2984676, 2987962, 3379075, 6090944 and 14 more]; ELAVL1 [PMID 17392515, 18285462, 19528229, 20086103, 21310943, 23115237 and 8 more]; ENOX2 [PMID 22659163]; EP300 [PMID 11020388, 11518699, 12379484, 15006641, 21940946, 22465714 and 6 more]; FBXO25 [PMID 25419709]; FCER1G [PMID 20058876, 20166139, 23911959, 24275569, 24670416, 24719451 and 2 more].
PRKCD controls phosphorylation of FGF1 [PMID 24595027, 26844696, 27773526, 29048426]; FLI1 [PMID 19158279, 21321929, 22591006, 24058639, 24708674, 25707716]; FOSL1 [PMID 17371847, 27816489]; G6PD [PMID 20649491]; GAPDH [PMID 18183946, 18452278, 21712546, 22424773, 23312004, 23653351 and 7 more]; GSK3A [PMID 10716737, 11035810, 11085518, 11254732, 11289110, 11331582 and 92 more]; GSK3B [PMID 7980435, 8985174, 9722592, 10716737, 11035810, 11254732 and 341 more]; H3C1 [PMID 19363025, 20860994, 22158034, 23186163, 24719451, 25553095 and 3 more]; H3C10 [PMID 19363025, 20860994, 22158034, 23186163, 24719451, 25553095 and 3 more]; H3C11 [PMID 19363025, 20860994, 22158034, 23186163, 24719451, 25553095 and 3 more]; H3C12 [PMID 19363025, 20860994, 22158034, 23186163, 24719451, 25553095 and 3 more]; H3C2 [PMID 19363025, 20860994, 22158034, 23186163, 24719451, 25553095 and 3 more]; H3C3 [PMID 19363025, 20860994, 22158034, 23186163, 24719451, 25553095 and 3 more]; H3C4 [PMID 19363025, 20860994, 22158034, 23186163, 24719451, 25553095 and 3 more]; H3C6 [PMID 19363025, 20860994, 22158034, 23186163, 24719451, 25553095 and 3 more]; H3C7 [PMID 19363025, 20860994, 22158034, 23186163, 24719451, 25553095 and 3 more]; H3C8 [PMID 19363025, 20860994, 22158034, 23186163, 24719451, 25553095 and 3 more]; HAX1 [PMID 25419709]; HDAC5 [PMID 11081517, 16980613, 18184930, 18332134, 18509061, 18951085 and 26 more]; HNRNPK [PMID 10329716, 25104022]; HVCN1 [PMID 20037153, 25425665]; IL6ST [PMID 12361954]; IRS1 [PMID 12006582, 12409308, 14556646, 14583092, 15143153, 15199052 and 34 more]; ITGB2 [PMID 11700305, 12682249, 16301335, 17107954, 18550856, 23001012 and 5 more]; KRT8 [PMID 9211903, 10623656, 11781324, 11788583, 15368451, 15707998 and 24 more].
PRKCD controls phosphorylation of LCP1 [PMID 10446213, 16625055, 16636079, 17294403, 18452278, 19367720 and 33 more]; LIMK2 [PMID 15923181, 16820362, 22492986, 23882029, 24561342]; LMNA [PMID 7925482, 16565220, 16964243, 17287340, 17446864, 17924679 and 71 more]; MARK2 [PMID 15084291, 15324659, 19011111, 21712546, 21983960, 22322096 and 10 more]; MCU [PMID 26341627, 32499574]; MET [PMID 8294430, 15075332, 23618918, 24634221, 27147579, 27281782]; MUC1 [PMID 11877440, 32341751]; NADK [PMID 18212344, 18669648, 19276368, 19690332, 20058876, 20166139 and 20 more]; NCF1 [PMID 7657821, 8089108, 8626435, 9857051, 10559253, 11145703 and 43 more]; NCF4 [PMID 9804763, 15035643, 22366891, 34264265]; NFE2L2 [PMID 12198130, 12700136, 22302998, 22558124, 23645672, 25107906 and 13 more]; NR2F6 [PMID 18701084]; NRG1 [PMID 23720309]; PA2G4 [PMID 16642037, 17316401, 17951246, 22496350, 25691158]; PEBP1 [PMID 14654844, 16916643, 17170028, 19096942, 20068231, 20166139 and 11 more]; PGR [PMID 9171245, 11110801, 15572662, 18202149, 20008003, 23921636 and 4 more]; PLD2 [PMID 20733000]; PLSCR3 [PMID 16267027]; PPP1R14A [PMID 11287002, 12144526, 12495628, 12563012, 12604330, 12804574 and 10 more]; PPP1R14B [PMID 10606530, 12144526, 12804574, 16397254, 18212344, 23312004 and 1 more]; PREX1 [PMID 21042280, 27788493]; PRKD1 [PMID 11741879, 11912133, 11948398, 12409308, 14607845, 15024053 and 54 more]; PTPN22 [PMID 18056643]; PTPRA [PMID 11676480, 11923305, 23532252]; RASGRP3 [PMID 15657177].
PRKCD controls phosphorylation of RPS3 [PMID 15302935, 15570572, 16565220, 16964243, 17287340, 17924679 and 61 more]; RPS6 [PMID 10748124, 11513750, 11940578, 12193593, 12438239, 12909616 and 196 more]; RPS6KB2 [PMID 12529391]; SHC1 [PMID 7929214, 12052829, 16963224]; SHOC2 [PMID 25159151, 29383184]; SLC29A1 [PMID 25725289]; SLC9A1 [PMID 18757828, 20026127, 33655882]; SMPD1 [PMID 17303575, 17698617]; SQSTM1 [PMID 24886973, 25505069, 27245349, 27846364, 28537904, 28846113 and 20 more]; SRC [PMID 2136766, 18069897, 24719451]; STAT1 [PMID 7543024, 9153303, 10542198, 10645003, 10748192, 10792030 and 93 more]; STAT3 [PMID 7537214, 7543024, 7678052, 8140422, 8164674, 8272872 and 197 more]; TACSTD2 [PMID 17081983, 22617229, 23312004, 23911959, 24670416, 24719451 and 5 more]; TBL1XR1 [PMID 18374649, 23186163, 25159151]; TIRAP [PMID 16439361, 18070880, 24840642, 35379857]; TNNI3 [PMID 8543035, 11121119, 12044157, 15134451, 18445579, 18986304 and 24 more]; TP53 [PMID 10581258, 11030628, 11101524, 11300786, 11495913, 11740489 and 112 more]; TP73 [PMID 12097319]; TRPV4 [PMID 19661060, 26289129]; TSC2 [PMID 12150915, 12438239, 12582162, 15342917, 16636147, 16702951 and 28 more].
PRKCD has its phosphorylation controlled by FER [PMID 17117922, 18083107, 18180459, 18707149, 19534553, 20068231 and 12 more]; PDPK1 [PMID 8903320, 9888881, 9889098, 10327068, 11335711, 11805327 and 38 more]; SRC [PMID 10319993, 15133032, 15811957, 16464493, 16493040, 16497976 and 63 more].
PRKCD has its state changed by SRC [PMID 1334462, 1708307, 2196173, 7499357, 7935392, 8125934 and 103 more].